Ortholog: epsilon-lactone hydrolase
KEGG ortholog K14731
Symbol: mlhB, chnC
EC: 3.1.1.83

Reactions catalysed:
* epsilon-Caprolactone + H2O <=> 6-Hydroxyhexanoic acid (R03751)
* (4R,7R)-4-Isopropenyl-7-methyl-2-oxo-oxepanone + H2O <=> (3R)-6-Hydroxy-3-isopropenyl-heptanoate (R06390)
* (3S,6R)-6-Isopropenyl-3-methyl-2-oxo-oxepanone + H2O <=> (5R)-6-Hydroxy-5-isopropenyl-2-methylhexanoate (R06391)
* (4S,7R)-4-Isopropenyl-7-methyl-2-oxo-oxepanone + H2O <=> (3S)-6-Hydroxy-3-isopropenyl-heptanoate (R06392)
* (3S,6S)-6-Isopropenyl-3-methyl-2-oxo-oxepanone + H2O <=> (5S)-6-Hydroxy-5-isopropenyl-2-methylhexanoate (R06393)

Pathways:
* Limonene and pinene degradation (map00903)
* Caprolactam degradation (map00930)
* Microbial metabolism in diverse environments (map01120)
* Degradation of aromatic compounds (map01220)

Functional classification:
* Enzymes > 3. Hydrolases > 3.1  Acting on ester bonds > 3.1.1  Carboxylic-ester hydrolases > 3.1.1.83  monoterpene epsilon-lactone hydrolase

Genes in model organisms:
* Pseudomonas aeruginosa PAO1: PA2098

Cross-references:
* COG: COG0657

References:
* van der Vlugt-Bergmans CJ and van der Werf MJ. Genetic and biochemical characterization of a novel monoterpene epsilon-lactone hydrolase from Rhodococcus erythropolis DCL14. Appl Environ Microbiol 67:733-41 (2001) doi:10.1128/AEM.67.2.733-741.2001
* Iwaki H et al. Identification of a transcriptional activator (ChnR) and a 6-oxohexanoate dehydrogenase (ChnE) in the cyclohexanol catabolic pathway in Acinetobacter sp. Strain NCIMB 9871 and localization of the genes that encode them. Appl Environ Microbiol 65:5158-62 (1999) doi:10.1128/AEM.65.11.5158-5162.1999
